# PAX7 (paired box 7)

Organism: Homo sapiens
Source: CollecTRI
Content: signed transcription factor to target gene interactions collected from curated and text-mined resources

Activated targets (4):
- ID2 (inhibitor of DNA binding 2): GEREDB; PMID 19458195
- ID3 (inhibitor of DNA binding 3): ExTRI, NTNU curated; PMID 19458195
- MYF5 (myogenic factor 5): GEREDB, SIGNOR; PMID 18066051, 29681515
- MYOD1 (myogenic differentiation 1): GEREDB, SIGNOR, TFactS; PMID 15501225, 17548510, 18508329, 18854138

Targets with no sign in the literature, counted as activated by default (15):
- TP53 (tumor protein p53): ExTRI; PMID 21447558
- MSTN (myostatin): ExTRI; PMID 17949710
- MYOG (myogenin): ExTRI; PMID 22710712
- FSD1 (fibronectin type III and SPRY domain containing 1): ExTRI; PMID 20819939
- DUX4 (double homeobox 4): ExTRI; PMID 18833193
- PAX3 (paired box 3): ExTRI, GEREDB; PMID 17954266, 18513381
- NOTCH3 (notch receptor 3): ExTRI; PMID 20960513
- CKM (creatine kinase, M-type): ExTRI; PMID 20178747
- CCND3 (cyclin D3): ExTRI; PMID 21898542
- ENO3 (enolase 3): ExTRI; PMID 20178747
- CARM1 (coactivator associated arginine methyltransferase 1): ExTRI; PMID 22863532
- AGER (advanced glycosylation end-product specific receptor): ExTRI; PMID 22328527
- PXN (paxillin): ExTRI; PMID 18833193
- NOTCH1 (notch receptor 1): ExTRI; PMID 22493066
- PAX7 (paired box 7): ExTRI; PMID 10839462, 17949710, 22328527
